Network: 17beta-estradiol to CYP-mediated metabolism
KEGG network element N01404, Homo sapiens
Type: Env factor

## Definition
E2 -- CYP1A1 >> LPO -> C05309 -> Superoxide

## Steps
1. E2 (Estradiol-17beta) is converted or moved to C05309 (Semiquinone) by CYP1A1, then LPO.
2. C05309 leads to Superoxide.

## Perturbants
- C00951 (E2)  Estradiol-17beta

## Metabolites
- Semiquinone (C05309)
- Superoxide (C00704)

## Genes
- CYP1A1; cytochrome P450 family 1 subfamily A member 1 (GeneID 1543)
- LPO; lactoperoxidase (GeneID 4025)

## Network maps
- CYP-mediated ROS formation (cancer) (nt06251)

## Pathways
- Chemical carcinogenesis - reactive oxygen species (hsa05208)

## Diseases
- Breast cancer (H00031)

## References
- Cavalieri EL et al. Molecular origin of cancer: catechol estrogen-3,4-quinones as endogenous tumor initiators. Proc Natl Acad Sci U S A 94:10937-42 (1997) PMID:9380738
- Zhu BT and Conney AH. Functional role of estrogen metabolism in target cells: review and perspectives. Carcinogenesis 19:1-27 (1998) PMID:9472688
- Yager JD. Endogenous estrogens as carcinogens through metabolic activation. J Natl Cancer Inst Monogr 67-73 (2000) doi:10.1093/oxfordjournals.jncimonographs.a024245
- Rogan EG et al. Relative imbalances in estrogen metabolism and conjugation in breast tissue of women with carcinoma: potential biomarkers of susceptibility to cancer. Carcinogenesis 24:697-702 (2003) doi:10.1093/carcin/bgg004
